Pathway figure: Metabolic pathway of dietary tryptophan leading to purple urine bag syndrome (PUBS) (created with BioRender
Paper: Purple Urine Bag Syndrome in a Home-Dwelling Elderly Female with Lumbar Compression Fracture: A Case Report. Milka B. Popović, et al. Healthcare (Basel). 2023 Aug;11(16). PMC10454558, F1

Caption: Metabolic pathway of dietary tryptophan leading to purple urine bag syndrome (PUBS) (created with BioRender.com)
